ergosterol biosynthesis II

Organisms with evidence: Chlamydomonas reinhardtii
Source: PlantCyc 17.0

Reactions in order:
1. S-adenosyl-L-methionine + cycloartenol => S-adenosyl-L-homocysteine + cyclolaudenol + H+ (EC 2.1.1.142; 2.1.1.142-RXN)
   no enzyme is linked to this step in the database
2. cyclolaudenol + 6 ferrocytochrome b5 + 3 dioxygen + 5 H+ => 4β-carboxycyclolaudenol + 6 ferricytochrome b5 + 4 H2O (EC 1.14.18; RXN-13879)
   no enzyme is linked to this step in the database
3. 4β-carboxycyclolaudenol + H+ => 4α, 14α-dimethyl ergosta-8,25(27)-dienol + CO2 (EC 4.4.1; RXN-20411)
   no enzyme is linked to this step in the database
4. 4α, 14α-dimethyl ergosta-8,25(27)-dienol + 3 dioxygen + 3 reduced [NADPH-hemoprotein reductase] => 4α-methyl ergosta-8,14,25(27)-trienol + formate + 3 oxidized [NADPH-hemoprotein reductase] + 4 H2O + H+ (EC 1.14.14.154; RXN-20445)
   no enzyme is linked to this step in the database
5. 4α-methyl ergosta-8,14,25(27)-trienol + NADPH + H+ => 4α-methyl ergosta-8,25(27)-dienol + NADP+ (EC 1.3.1.70; RXN-20446)
   no enzyme is linked to this step in the database
6. 4α-methyl ergosta-8,25(27)-dienol + 6 ferrocytochrome b5 + 3 dioxygen + 5 H+ => 4α-carboxy-ergosta-8,25(27)-dienol + 6 ferricytochrome b5 + 4 H2O (RXN-20414)
   no enzyme is linked to this step in the database
7. 4α-carboxy-ergosta-8,25(27)-dienol + H+ => ergosta-8,25(27)-dienol + CO2 (EC 4.1.1; RXN-20412)
   no enzyme is linked to this step in the database
8. ergosta-8,25(27)-dienol => ergosta-7,25(27)-dienol (EC 5.3.3; RXN-13881)
   no enzyme is linked to this step in the database
9. ergosta-7,25(27)-dienol + H+ + NADPH => fungisterol + NADP+ (EC 1.3.1; RXN-13882)
   no enzyme is linked to this step in the database
10. fungisterol + 2 ferrocytochrome b5 + dioxygen + 2 H+ => ergosta-5,7-dienol + 2 ferricytochrome b5 + 2 H2O (EC 1.14.19.20; RXN-13883)
   enzyme: ergost-7-enol C-5 desaturase [Chlamydomonas reinhardtii], encoded by ERG3; evidence: PMID 20084111, 22591742. Note: ERG3 (CrERG3 in Chlamydomonas reinhardtii) is a sterol C-5 desaturase that introduces a double bond in the B ring of the sterol backbone. Based on functional complementation of a yeast erg3Δ mutant, CrERG3 was originally believed to act on episterol. However, based on radiotracer experiments in Chlamydomonas reinhardtii it seems more likely that CrERG3 acts on ergost-7-enol and poriferst-7-enol, two intermediate compounds in the algal ergosterol biosynthesis and 7-dehydroporiferasterol biosynthesis pathways. These two compounds are important components of Chlamydomonas cell membranes. The hypothesized differences in the substrate preferences of ScERG3 and CrERG3 may explain the incomplete complementation that was observed, but further experiments will be required to determing the in vivo substrates of CrERG3.
11. ergosta-5,7-dienol + NADP+ => ergosterol + NADPH + H+ (EC 1.3.1; RXN-13884)
   no enzyme is linked to this step in the database

Genes (1): ERG3

Identifier: PWY-7154
Pathway class: Ergosterol Biosynthesis
Part of: superpathway of ergosterol biosynthesis II
Linked pathways: (3S)-2,3-epoxy-2,3-dihydrosqualene -> epoxysqualene biosynthesis
References: PMID 22591742

Summary:
Ergosterol is a major sterol found in green algae, including Chlamydomonas reinhardtii where it accounts for roughly 55% of the total sterol content found when analyzing whole cells or isolated flagella. Ergosterol is typically found in plasma membranes where it may affect membrane flexibility and fluidity. It is unclear whether sterols also play signaling roles in green algae. The primary evidence for this pathway comes from radiotracer and metabolite-based experiments demonstrating that Chlamydomonas reinhardtii synthesizes ergosterol via a Δ25(27)-olefin pathway [PMID 22591742] distinct from the Δ24(28)-olefin pathway found in yeast and other fungi [PMID 346585, 2654239]. Another notable difference between this pathway and the ergosterol biosynthesis I typically found in fungi is the use of cycloartenol rather than lanosterol as the primary backbone for ergosterol biosynthesis [PMID 20333205, 22591742]. It is also interesting to note that while the isoprenoid precusors used for ergosterol biosynthesis I in fungi originate from the mevalonate pathway I, they are exclusively derived from the methylerythritol phosphate pathway I in Chlamydomonas and other green algae [PMID 11289606, 10584331]. While this Δ25(27)-olefin pathway has only been studied in Chlamydomonas reinhardtii to date, there is experimental evidence for some of the intermediate compounds existing in phylogenetically distinct members of the Chlorophyta, such as Prototheca wickerhamii, indicating that this biosynthetic pathway may be present in other green algal species.
